thiamin monophosphate kinase (Thiamine-monophosphate kinase, thiL, UniProt P0AGG0)

Organism: Escherichia coli K-12
EC: 2.7.4.16

Function:
Involved in catalytic activity. ATP + thiamine phosphate = ADP + thiamine diphosphate.

Reactions catalysed:
Thiamine monophosphate + Adenosine triphosphate => Thiamine pyrophosphate + Adenosine diphosphate